MNXR194576: reaction in the MetaNetX namespace

Reaction: H2O2 (MNXM732620) + asc-DeltaC7-CoA (MNXM745896) = O2 (MNXM735438) + asc-C7-CoA (MNXM745874)
Mass and charge balanced.
Compounds:
- H2O2 (MNXM732620; chebi:16240), H2O2, charge 0, SMILES [H]OO[H]
- asc-DeltaC7-CoA (MNXM745896; chebi:139712), C34H52N7O21P3S, charge -4, SMILES C[C@H](CC/C=C/C(=O)SCCNC(=O)CCNC(=O)[C@H](O)C(C)(C)COP(=O)([O-])OP(=O)([O-])OC[C@H]1O[C@@H](N2C=NC3=C2N=CN=C3N)[C@H](O)[C@@H]1OP(=O)([O-])[O-])O[C@@H]1O[C@@H](C)[C@H](O)C[C@H]1O
- O2 (MNXM735438; chebi:15379), O2, charge 0, SMILES O=O
- asc-C7-CoA (MNXM745874; chebi:139646), C34H54N7O21P3S, charge -4, SMILES C[C@H](CCCCC(=O)SCCNC(=O)CCNC(=O)[C@H](O)C(C)(C)COP(=O)([O-])OP(=O)([O-])OC[C@H]1O[C@@H](N2C=NC3=C2N=CN=C3N)[C@H](O)[C@@H]1OP(=O)([O-])[O-])O[C@@H]1O[C@@H](C)[C@H](O)C[C@H]1O

The same reaction in each source database:
- Rhea 66216: asc-C7-CoA + O2 = asc-DeltaC7-CoA + H2O2
